Conserved co-differential regulation of PHIP phosphorylation with proteins involved in insulin signaling
Differential phosphorylation of PHIP phosphopeptides with implications in insulin signaling. Ayadathil Sujina, et al. BMC Mol Cell Biol. 2026;27(NA). PMC13270578, F2

Conserved co-differential regulation of PHIP phosphorylation with proteins involved in insulin signaling. (A) Network representation of proteins associated with insulin signaling and the insulin receptor signaling pathway. Nodes represent proteins, and edges represent statistically significant co-differential regulation. Node colors distinguish positive and negatively co-differentially regulated proteins. (B) Insulin signaling pathway adapted from KEGG, with co-differentially regulated phosphoproteins highlighted in pink. The nodes highlighted in green satisfied the statistical significance cutoffs used to screen high-confidence co-differential regulators

Possible Homo sapiens genes, matched automatically to the figure's text: PHIP, APC, BAD
